13-cis-retinol + hexadecanoyl-CoA = 13-cis-retinyl hexadecanoate + CoA
Rhea reaction RHEA:55296

Participants:
- 13-cis-retinol: CHEBI:45479; formula C20H30O, charge 0; SMILES CC1=C(/C=C/C(C)=C/C=C/C(C)=C\CO)C(C)(C)CCC1
- hexadecanoyl-CoA [palmitoyl-CoA(4−)]: CHEBI:57379; formula C37H62N7O17P3S, charge -4; SMILES CCCCCCCCCCCCCCCC(=O)SCCNC(=O)CCNC(=O)[C@H](O)C(C)(C)COP(=O)([O-])OP(=O)([O-])OC[C@H]1O[C@@H](n2cnc3c(N)ncnc32)[C@H](O)[C@@H]1OP(=O)([O-])[O-]
- 13-cis-retinyl hexadecanoate: CHEBI:138722; formula C36H60O2, charge 0; SMILES CCCCCCCCCCCCCCCC(=O)OC/C=C(C)\C=C\C=C(C)\C=C\C1=C(C)CCCC1(C)C
- CoA [coenzyme A(4−)]: CHEBI:57287; formula C21H32N7O16P3S, charge -4; SMILES CC(C)(COP(=O)([O-])OP(=O)([O-])OC[C@H]1O[C@@H](n2cnc3c(N)ncnc32)[C@H](O)[C@@H]1OP(=O)([O-])[O-])[C@@H](O)C(=O)NCCC(=O)NCCS
Reaction SMILES (left to right): CC1=C(/C=C/C(C)=C/C=C/C(C)=C\CO)C(C)(C)CCC1.CCCCCCCCCCCCCCCC(=O)SCCNC(=O)CCNC(=O)[C@H](O)C(C)(C)COP(=O)([O-])OP(=O)([O-])OC[C@H]1O[C@@H](N2C=NC3=C2N=CN=C3N)[C@H](O)[C@@H]1OP(=O)([O-])[O-]>>CCCCCCCCCCCCCCCC(=O)OC/C=C(C)\C=C\C=C(C)\C=C\C1=C(C)CCCC1(C)C.CC(C)(COP(=O)([O-])OP(=O)([O-])OC[C@H]1O[C@@H](N2C=NC3=C2N=CN=C3N)[C@H](O)[C@@H]1OP(=O)([O-])[O-])[C@@H](O)C(=O)NCCC(=O)NCCS
Status: approved, chemically balanced.
Specific form of: 13-cis-retinol + a fatty acyl-CoA = 13-cis-retinyl ester + CoA (RHEA:77771)

Enzymes curated in Swiss-Prot (6 proteins, 6 organisms):
- Mus musculus (Mouse): Dgat1, Diacylglycerol O-acyltransferase 1 (Q9Z2A7; physiological direction left-to-right; experimental; PMID:15834126)
- Bos taurus (Bovine): DGAT1, Diacylglycerol O-acyltransferase 1 (Q8MK44; physiological direction left-to-right; by similarity)
- Chlorocebus aethiops (Green monkey) (Cercopithecus aethiops): DGAT1, Diacylglycerol O-acyltransferase 1 (Q9GMF1; physiological direction left-to-right; by similarity)
- Dictyostelium discoideum (Social amoeba): dgat1, Diacylglycerol O-acyltransferase 1 (Q55BH9; physiological direction left-to-right; by similarity)
- Homo sapiens (Human): DGAT1, Diacylglycerol O-acyltransferase 1 (O75907; physiological direction left-to-right; by similarity)
- Rattus norvegicus (Rat): Dgat1, Diacylglycerol O-acyltransferase 1 (Q9ERM3; physiological direction left-to-right; by similarity)

Literature: PMID:15834126
